Twist2 (twist basic helix-loop-helix transcription factor 2)
Mus musculus, TRRUST v2

Content: regulatory links found by sentence-based text mining and checked by hand

Repressed targets (4):
- Add1 (adducin 1): PMID 14654692
- Cdkn1a (cyclin dependent kinase inhibitor 1A): PMID 18211587
- Ckm (creatine kinase, muscle): PMID 18211587, 9168805
- Srebf1 (sterol regulatory element binding transcription factor 1): PMID 14654692

Targets, direction not stated (2):
- Dkk1 (dickkopf WNT signaling pathway inhibitor 1): PMID 18453541
- Msx1 (msh homeobox 1): PMID 10769239
